CARNS1 (Homo sapiens): relations recorded in HumanCyc
Pathway Commons derived these pairs by rule from the database's reactions. Any PMIDs belong to those reactions, and may not test the pair.

CARNS1 catalyses a step that follows the step catalysed by ALDH9A1 [PMID 10702312, 20097752]; GAD1 [PMID 10673368, 20097752]; GAD2 [PMID 10673368, 20097752]; GLUL [PMID 19895308, 20097752]; SLC38A5 [PMID 20097752]; SLC6A1 [PMID 20097752]; SLC6A11 [PMID 20097752]; SLC6A12 [PMID 20097752]; SLC6A13 [PMID 20097752]; UPB1 [PMID 11508704, 15385443, 20097752].